Protein SprT (sprT, b2944, UniProt P39902)

Organism: Escherichia coli K-12 MG1655
General function: zinc ion binding
Specific function: Involved in bolA gene expression at the stationary phase.

Gene Ontology:
Function: cytoplasm; zinc ion binding